Sphk1 (MGI:MGI:1316649)
Organism: Mus musculus
Type: Gene Ontology causal activity model

Annotated activities:
- Sphk1 has DNA binding [sequence orthology: PMID 12393916]
- Sphk1 has calmodulin binding [sequence orthology: PMID 12393916]
- Sphk1 acts causally upstream of or within DNA biosynthetic process [mutant phenotype: PMID 23651497]
- Sphk1 acts causally upstream of or within cellular response to hydrogen peroxide [direct assay: PMID 23651497]
- Sphk1 acts causally upstream of or within positive regulation of cell population proliferation [genetic interaction: PMID 16314531]
- Sphk1 acts causally upstream of or within regulation of interleukin-1 beta production [mutant phenotype: PMID 18305483]
- Sphk1 acts causally upstream of or within inflammatory response [mutant phenotype: PMID 18305483]
- Sphk1 acts causally upstream of or within sphingolipid mediated signaling pathway [direct assay: PMID 23651497]
- Sphk1 acts causally upstream of or within positive regulation of mitotic nuclear division [genetic interaction: PMID 23651497]
- Sphk1 acts causally upstream of or within negative regulation of apoptotic process [sequence orthology: GO_REF:0000008]
- Sphk1 acts causally upstream of or within positive regulation of fibroblast proliferation [sequence orthology: GO_REF:0000008]
- Sphk1 acts causally upstream of or within blood vessel development (occurs in cardiovascular system) [genetic interaction: PMID 16314531]
- Sphk1 acts causally upstream of or within brain development (results in development of brain) [genetic interaction: PMID 16314531]
- Sphk1 has sphingosine kinase activity [sequence orthology: GO_REF:0000008]
Other statements:
- Sphk1 (located in cytoplasm) [sequence orthology: GO_REF:0000008]